Pathway figure: GSK3 Is a Central Player in Retinal Degenerative Diseases but a Challenging Therapeutic Target
Paper: GSK3 Is a Central Player in Retinal Degenerative Diseases but a Challenging Therapeutic Target. Catherine Hottin, et al. Cells. 2022 Sep;11(18):2898. PMC9496697, F1
Candidate Homo sapiens genes, from OCR of the figure and alias matching: TSC2, TSC1, PTEN, POR, REL, 108348016, CTNNB1

Caption: GSK3 regulatory function in different signaling pathways. (a) GSK3 regulates glucose homeostasis through the inhibition of TSC1/2 and Raptor/mTOR complex. (b) Nrf2 release, mediating the oxidative stress response, is inhibited by GSK3. (c) GSK3 regulates inflammation through the phosphorylation of NF-κB and upstream effectors. (d) Wnt signaling pathway activation induces VEGF expression and as such positively regulates vascularization. (e) Release of GSK3 inhibition following Wnt and growth factors addition enhances regeneration through Ccnd1 induction and mTOR/CRMP2 signaling, respectively. Created with BioRender.com.
